EC 2.8.2.3: amine sulfotransferase (BRENDA)
MetaCyc pathways: dopamine degradation
KEGG pathways: Steroid hormone biosynthesis

Protein in Mus musculus: Sult3a1 (O35403) [Takahashi 2008]; studied in [Senggunprai 2009]
Natural substrates and products in Mus musculus: 3'-phosphoadenylyl sulfate + an amine -> adenosine 3',5'-bisphosphate + a sulfamate [Takahashi 2008]; 3'-phosphoadenylyl sulfate + 1-naphthol -> adenosine 3',5'-bisphosphate + 1-naphthyl sulfate [Senggunprai 2009]; 3'-phosphoadenylyl sulfate + 3,4-dihydroxyphenylacetic acid -> adenosine 3',5'-bisphosphate + ? [Senggunprai 2009]; 3'-phosphoadenylyl sulfate + 4-nitrophenol -> adenosine 3',5'-bisphosphate + 4-nitrophenyl sulfate [Senggunprai 2009]; 3'-phosphoadenylyl sulfate + beta-estradiol -> adenosine 3',5'-bisphosphate + beta-estradiol 3-sulfate [Senggunprai 2009]; 3'-phosphoadenylyl sulfate + dehydroepiandrosterone -> adenosine 3',5'-bisphosphate + ? [Senggunprai 2009]; 3'-phosphoadenylyl sulfate + desipramine -> adenosine 3',5'-bisphosphate + ? [Senggunprai 2009]; 3'-phosphoadenylyl sulfate + L-triiodothyronine -> adenosine 3',5'-bisphosphate + ? [Senggunprai 2009]; 3'-phosphoadenylyl sulfate + xanthurenic acid -> adenosine 3',5'-bisphosphate + ? [Senggunprai 2009]
Substrates and products in Mus musculus: 3'-phosphoadenylyl sulfate + 1,8-naphthalenediamine -> adenosine 3',5'-bisphosphate + 1,8-naphthalenediamine sulfamate [Takahashi 2008]; 3'-phosphoadenylyl sulfate + 1-naphthol -> adenosine 3',5'-bisphosphate + 1-naphthyl sulfate [Takahashi 2008]; 3'-phosphoadenylyl sulfate + 1-naphthylamine -> adenosine 3',5'-bisphosphate + 1-naphthylsulfamate [Takahashi 2008]; 3'-phosphoadenylyl sulfate + 2-naphthol -> adenosine 3',5'-bisphosphate + 2-naphthyl sulfamate [Takahashi 2008]; 3'-phosphoadenylyl sulfate + 4-chloroaniline -> adenosine 3',5'-bisphosphate + (4-chlorophenyl)sulfamic acid [Takahashi 2008]; 3'-phosphoadenylyl sulfate + aniline -> adenosine 3',5'-bisphosphate + anilinesulfamate [Takahashi 2008]; 3'-phosphoadenylyl sulfate + dopamine -> adenosine 3',5'-bisphosphate + dopamine sulfamate [Takahashi 2008]; 3'-phosphoadenylyl sulfate + p-nitrophenol -> adenosine 3',5'-bisphosphate + p-nitrophenylsulfamate [Takahashi 2008]
Inhibitors (-) in Mus musculus: 5,7-dichlorokynurenic acid [Senggunprai 2009]; gavestinel (i.e. 4,6-dichloro-3-[(1E)-3-oxo-3-(phenylamino)-1-propenyl]-1H-indole-2-carboxylic acid sodium salt) [Senggunprai 2009]; Kynurenic acid [Senggunprai 2009]; L689,560 (i.e. trans-2-carboxy-5,7-dichloro-4-phenylaminocarboxylamino-1,2,3,4-tetrahydroquinoline) [Senggunprai 2009]; L701,324 (i.e. 7-chloro-4-hydroxy-3(3-phenoxy)phenyl-2(H)-quinolinone) [Senggunprai 2009]; Mefenamic acid [Senggunprai 2009]
KM in Mus musculus: 0.0157 mM for 1-naphthol (SULT3A1) [Takahashi 2008]; 0.154 mM for 1-naphthol (SULT3A2) [Takahashi 2008]; 0.2331 mM for 1-Naphthylamine (SULT3A1) [Takahashi 2008]; 0.3026 mM for 1-Naphthylamine (SULT3A2) [Takahashi 2008]
Localisation in Mus musculus: cytosol [Takahashi 2008, Senggunprai 2009]
Molecular weight in Mus musculus: 35000 Da (SULT3A2, SDS-PAGE) [Takahashi 2008]; 37000 Da (SULT3A1, SDS-PAGE) [Takahashi 2008]
pH optimum in Mus musculus: 5.75 (SULT3A1, 1-naphthylamine) [Takahashi 2008]; 8.75 (SULT3A2, 1-naphthylamine) [Takahashi 2008]
Cloning in Mus musculus: expression of in Escherichia coli BL21 [Takahashi 2008]; expressed in Escherichia coli BL21(DE3) cells [Senggunprai 2009]
Purification in Mus musculus: Ni-NTA agarose column chromatography [Senggunprai 2009]
Names used in Mus musculus: amine N-sulfotransferase [Takahashi 2008]; SULT3A1 [Takahashi 2008]; SULT3A2 [Takahashi 2008]; cytosolic sulfotransferase [Senggunprai 2009]; SULT3A1 (isoform) [Senggunprai 2009]

Protein in Cavia porcellus: studied in [Ramaswamy 1987, Roy 1958]
Natural substrates and products in Cavia porcellus: 3'-phosphoadenylylsulfate + 2-naphthylamine => adenosine 3',5'-bisphosphate + 2-naphthylsulfamate [Ramaswamy 1987]; 3'-phosphoadenylylsulfate + aniline -> adenosine 3',5'-bisphosphate + N-sulfoaniline [Ramaswamy 1987]; 3'-phosphoadenylylsulfate + 2-naphthylamine -> adenosine 3',5'-bisphosphate + 2-naphthylsulfamate [Roy 1958]
Substrates and products in Cavia porcellus: 3'-phosphoadenylylsulfate + 1,2,3,4-tetrahydroisoquinoline -> adenosine 3',5'-bisphosphate + 1,2,3,4-tetrahydroisoquinoline N-sulfate [Ramaswamy 1987]; 3'-phosphoadenylylsulfate + 1,2,3,4-tetrahydroquinoline -> adenosine 3',5'-bisphosphate + 1,2,3,4-tetrahydroquinoline N-sulfate [Ramaswamy 1987]; 3'-phosphoadenylylsulfate + cyclohexylamine -> adenosine 3',5'-bisphosphate + N-sulfocyclohexylamine [Ramaswamy 1987]; 3'-phosphoadenylylsulfate + desmethylimipramine -> adenosine 3',5'-bisphosphate + demethylimipramine N-sulfate [Ramaswamy 1987]; 3'-phosphoadenylylsulfate + octylamine -> adenosine 3',5'-bisphosphate + N-sulfooctylamine [Ramaswamy 1987]; acceptor: primary amines, secondary amines, purified preparation also has O-sulfotransferase activities, suggesting that transfer to oxygen could represent an intrinsic function of N-sulfotransferase [Ramaswamy 1987]; rate of aryl sulfamate synthesis is much greater in preparations from rabbit or guinea pig liver than from the rat [Roy 1958]
Metals and ions in Cavia porcellus: Mg2+ (required) [Ramaswamy 1987]; Mg2+ (optimal stimulation: 20 mM MgCl2) [Ramaswamy 1987]
Activators (+) in Cavia porcellus: activity is dependent on the presence of unprotonated amino groups [Ramaswamy 1987]
KM in Cavia porcellus: 0.03 mM for 3'-phosphoadenylylsulfate (with 2-naphthylamine as second substrate, pH 8, 37°C) [Ramaswamy 1987]; 14 mM for 1,2,3,4-tetrahydroisoquinoline (pH 8, 37°C) [Ramaswamy 1987]; 38 mM for 1,2,3,4-tetrahydroquinoline (pH 8, 37°C) [Ramaswamy 1987]; 3400 mM for 2-Naphthylamine (pH 8, 37°C) [Ramaswamy 1987]
Specific activity in Cavia porcellus: 0.05 µmol/min/mg [Ramaswamy 1987]
Source tissue in Cavia porcellus: intestine [Ramaswamy 1987]; liver [Ramaswamy 1987]; mucosa [Ramaswamy 1987]
Subunits in Cavia porcellus: x * 33000 + x * 34000, SDS-PAGE [Ramaswamy 1987]
Molecular weight in Cavia porcellus: 33000 Da (x * 33000 + x * 34000, SDS-PAGE) [Ramaswamy 1987]; 34000 Da (x * 33000 + x * 34000, SDS-PAGE) [Ramaswamy 1987]; 60000 Da (gel filtration) [Ramaswamy 1987]
pH optimum in Cavia porcellus: 6.8 (assay at) [Ramaswamy 1987]; 8 (assay at) [Ramaswamy 1987]
Temperature optimum in Cavia porcellus: 37 °C (assay at) [Ramaswamy 1987]

Protein in Rattus norvegicus: studied in [Ramaswamy 1987, Roy 1958]; female [Maritomi 1994]
Natural substrates and products in Rattus norvegicus: 3'-phosphoadenylylsulfate + 2-naphthylamine -> adenosine 3',5'-bisphosphate + 2-naphthylsulfamate [Ramaswamy 1987, Roy 1958, Maritomi 1994]
Substrates and products in Rattus norvegicus: acceptor: primary amines, secondary amines, purified preparation also has O-sulfotransferase activities, suggesting that transfer to oxygen could represent an intrinsic function of N-sulfotransferase [Ramaswamy 1987]; rate of aryl sulfamate synthesis is much greater in preparations from rabbit or guinea pig liver than from the rat [Roy 1958]; 3'-phosphoadenylylsulfate + 2-naphthylamine -> adenosine 3',5'-bisphosphate + 2-naphthylsulfamate (poor substrate) [Maritomi 1994]; 3'-phosphoadenylylsulfate + 4-phenyl-1,2,3,6-tetrahydropyridine -> adenosine 3',5'-bisphosphate + 4-phenyl-1,2,3,6-tetrahydropyridine N-sulfate [Maritomi 1994]; 3'-phosphoadenylylsulfate + dehydroepiandrosterone -> ? [Maritomi 1994]; 3'-phosphoadenylylsulfate + tyramine -> adenosine 3',5'-bisphosphate + tyramine N-sulfate [Maritomi 1994]
Metals and ions in Rattus norvegicus: Mg2+ (required) [Ramaswamy 1987]
Activators (+) in Rattus norvegicus: activity is dependent on the presence of unprotonated amino groups [Ramaswamy 1987]
KM in Rattus norvegicus: 0.03 mM for 3'-phosphoadenylylsulfate (with 2-naphthylamine as second substrate, pH 8, 37°C) [Ramaswamy 1987]; 0.382 mM for 4-phenyl-1,2,3,6-tetrahydropyridine [Maritomi 1994]
Specific activity in Rattus norvegicus: 0.236 µmol/min/mg [Maritomi 1994]
Localisation in Rattus norvegicus: cytosol [Maritomi 1994]
Source tissue in Rattus norvegicus: intestine [Ramaswamy 1987]; kidney [Ramaswamy 1987]; liver [Ramaswamy 1987, Maritomi 1994]; mucosa [Ramaswamy 1987]
pH optimum in Rattus norvegicus: 6.8 (assay at) [Ramaswamy 1987]; 8 (assay at) [Ramaswamy 1987]; 7 (two optima: pH 7.4 and pH 10, activity towards alicyclic amines is higher at pH 10) [Maritomi 1994]; 10 (two optima: pH 7.4 and pH 10, activity towards alicyclic amines is higher at pH 10) [Maritomi 1994]
Temperature optimum in Rattus norvegicus: 37 °C (assay at) [Ramaswamy 1987]

Protein in Oryctolagus cuniculus: rabbit [Ramaswamy 1987, Roy 1958]; SULT3A1 (O46640) (rabbit) [Yoshinari 1998]
Natural substrates and products in Oryctolagus cuniculus: 3'-phosphoadenylylsulfate + 2-naphthylamine -> adenosine 3',5'-bisphosphate + 2-naphthylsulfamate [Ramaswamy 1987, Roy 1958, Yoshinari 1998]; 3'-phosphoadenylylsulfate + aniline -> adenosine 3',5'-bisphosphate + N-sulfoaniline [Yoshinari 1998]
Substrates and products in Oryctolagus cuniculus: acceptor: primary amines, secondary amines, purified preparation also has O-sulfotransferase activities, suggesting that transfer to oxygen could represent an intrinsic function of N-sulfotransferase [Ramaswamy 1987]; rate of aryl sulfamate synthesis is much greater in preparations from rabbit or guinea pig liver than from the rat [Roy 1958]; 3'-phosphoadenylylsulfate + 4-chloroaniline -> adenosine 3',5'-bisphosphate + N-sulfo-4-chloroaniline [Yoshinari 1998]; 3'-phosphoadenylylsulfate + 4-phenyl-1,2,3,6-tetrahydropyridine -> adenosine 3',5'-bisphosphate + 4-phenyl-1,2,3,6-tetrahydropyridine N-sulfate [Yoshinari 1998]; 3'-phosphoadenylylsulfate + desipramine -> adenosine 3',5'-bisphosphate + N-sulfo-desipramine [Yoshinari 1998]; barely catalyzes O-sulfation of typical aryl and hydroxysteroid sulfotransferase substrates [Yoshinari 1998]
Metals and ions in Oryctolagus cuniculus: Mg2+ (required) [Ramaswamy 1987]
Activators (+) in Oryctolagus cuniculus: activity is dependent on the presence of unprotonated amino groups [Ramaswamy 1987]
KM in Oryctolagus cuniculus: 0.03 mM for 3'-phosphoadenylylsulfate (with 2-naphthylamine as second substrate, pH 8, 37°C) [Ramaswamy 1987]; 0.149 mM for 3'-phosphoadenylylsulfate (pH 7.4, 37°C) [Yoshinari 1998]
Localisation in Oryctolagus cuniculus: cytosol [Yoshinari 1998]
Source tissue in Oryctolagus cuniculus: liver [Ramaswamy 1987, Yoshinari 1998]
Molecular weight in Oryctolagus cuniculus: 35880 Da (calculated from nucleotide sequence) [Yoshinari 1998]
pH optimum in Oryctolagus cuniculus: 6.8 (assay at) [Ramaswamy 1987]; 8 (assay at) [Ramaswamy 1987]
Temperature optimum in Oryctolagus cuniculus: 37 °C (assay at) [Ramaswamy 1987]

Protein in Homo sapiens: studied in [Hernandez 1991, Yu 1985, Ozawa 2002]
Natural substrates and products in Homo sapiens: 3'-phosphoadenylylsulfate + 2-naphthylamine -> adenosine 3',5'-bisphosphate + 2-naphthylsulfamate [Hernandez 1991]
Substrates and products in Homo sapiens: 3'-phosphoadenylylsulfate + 3-tyramine -> adenosine 3',5'-bisphosphate + 3-tyramine N-sulfate [Yu 1985]; 3'-phosphoadenylylsulfate + 4-tyramine -> adenosine 3',5'-bisphosphate + 4-tyramine N-sulfate [Yu 1985]; 3'-phosphoadenylylsulfate + dopamine -> adenosine 3',5'-bisphosphate + N-sufodopamine [Yu 1985]; 3'-phosphoadenylylsulfate + noradrenaline -> adenosine 3',5'-bisphosphate + noradrenaline N-sulfate [Yu 1985]; 3'-phosphoadenylylsulfate + serotonin -> adenosine 3',5'-bisphosphate + serotonin N-sulfate (poor substrate) [Yu 1985]; enzyme forms DNA adducts in the presence of 3'-phosphoadenylylsulfate [Ozawa 2002]
Inhibitors (-) in Homo sapiens: 2,6-Dichloro-4-nitrophenol [Hernandez 1991]
KM in Homo sapiens: 0.00013 mM for 3'-phosphoadenylylsulfate (biphasic kinetics, Km: 0.00013 mM and 0.0022 mM) [Hernandez 1991]; 0.0022 mM for 3'-phosphoadenylylsulfate (biphasic kinetics, Km: 0.00013 mM and 0.0022 mM) [Hernandez 1991]; 0.322 mM for 2-Naphthylamine [Hernandez 1991]
Localisation in Homo sapiens: cytosol [Hernandez 1991]
Source tissue in Homo sapiens: liver [Hernandez 1991]
Molecular weight in Homo sapiens: 62000 Da [Yu 1985]
pH optimum in Homo sapiens: 7.8-8 [Yu 1985]
Temperature optimum in Homo sapiens: 37 °C (assay at) [Ozawa 2002]
Purification in Homo sapiens: 272fold [Yu 1985]

References:
[Ramaswamy 1987] Ramaswamy, S.G.; Jakoby, W.B. Amine N-sulfotransferase (1987), J. Biol. Chem., 262, 10039-10043.
[Hernandez 1991] Hernandez, J.S.; Powers, S.P.; Weinshilboum, R.M. Human liver arylamine N-sulfotransferase activity. Thermostable phenol sulfotransferase catalyzes the N-sulfation of 2-naphthylamine (1991), Drug Metab. Dispos., 19, 1071-1079.
[Yu 1985] Yu, P.H.; Rozdilsky, B.; Boulton, A.A. Sulfate conjugation of monoamines in human brain: purification and some properties of an arylamine sulfortransferase from cerebral cortex (1985), J. Neurochem., 45, 836-843.
[Roy 1958] Roy, A.B. The enzymic synthesis of aryl sulphamates (1958), Biochim. Biophys. Acta, 30, 193.
[Maritomi 1994] Maritomi, Y.; Niwa, T.; Shiraga, T.; Iwasaki, K.; Noda, K. Isolation and characterization of an alicyclic amine N-sulfotransferase from female rat liver (1994), Biol. Pharm. Bull., 17, 1008-1011.
[Ozawa 2002] Ozawa, S.; Katoh, T.; Inatomi, H.; Imai, H.; Kuroda, Y.; Ichiba, M.; Ohno, Y. Association of genotypes of carcinogen-activating enzymes, phenol sulfotransferase SULT1A1 (ST1A3) and arylamine N-acetyltransferase NAT2, with urothelial cancer in a Japanese population (2002), Int. J. Cancer, 102, 418-421.
[Yoshinari 1998] Yoshinari, K.; Nagata, K.; Ogino, M.; Fujita, K.; Shiraga, T.; Iwasaki, K.; Hata, T.; Yamazoe, Y. Molecular cloning and expression of an amine sulfotransferase cDNA: a new gene family of cytosolic sulfotransferases in mammals (1998), J. Biochem., 123, 479-486.
[Takahashi 2008] Takahashi, S.; Sakakibara, Y.; Mishiro, E.; Kouriki, H.; Nobe, R.; Kurogi, K.; Yasuda, S.; Liu, M.C.; Suiko, M. Molecular cloning, expression, and characterization of mouse amine N-sulfotransferases (2008), Biochem. Biophys. Res. Commun., 375, 531-535.
[Senggunprai 2009] Senggunprai, L.; Yoshinari, K.; Yamazoe, Y. Inhibitory effects of kynurenic acid, a tryptophan metabolite, and its derivatives on cytosolic sulfotransferases (2009), Biochem. J., 422, 455-462.